bisphenol A (part 7 of 8)
Ovis aries, Comparative Toxicogenomics Database, MeSH C006780

- [[Biotin co-treated with Pantothenic Acid co-treated with INS protein co-treated with Dexamethasone co-treated with 1-Methyl-3-isobutylxanthine co-treated with Rosiglitazone] results in increased susceptibility to bisphenol A] which results in decreased expression of TTC39B mRNA (PMID 35504463)
- [[Biotin co-treated with Pantothenic Acid co-treated with INS protein co-treated with Dexamethasone co-treated with 1-Methyl-3-isobutylxanthine co-treated with Rosiglitazone] results in increased susceptibility to bisphenol A] which results in decreased expression of TTLL7 mRNA (PMID 35504463)
- [[Biotin co-treated with Pantothenic Acid co-treated with INS protein co-treated with Dexamethasone co-treated with 1-Methyl-3-isobutylxanthine co-treated with Rosiglitazone] results in increased susceptibility to bisphenol A] which results in decreased expression of TUB mRNA (PMID 35504463)
- [[Biotin co-treated with Pantothenic Acid co-treated with INS protein co-treated with Dexamethasone co-treated with 1-Methyl-3-isobutylxanthine co-treated with Rosiglitazone] results in increased susceptibility to bisphenol A] which results in decreased expression of UBN2 mRNA (PMID 35504463)
- [[Biotin co-treated with Pantothenic Acid co-treated with INS protein co-treated with Dexamethasone co-treated with 1-Methyl-3-isobutylxanthine co-treated with Rosiglitazone] results in increased susceptibility to bisphenol A] which results in decreased expression of UBXN7 mRNA (PMID 35504463)
- [[Biotin co-treated with Pantothenic Acid co-treated with INS protein co-treated with Dexamethasone co-treated with 1-Methyl-3-isobutylxanthine co-treated with Rosiglitazone] results in increased susceptibility to bisphenol A] which results in decreased expression of UCP2 mRNA (PMID 35504463)
- [[Biotin co-treated with Pantothenic Acid co-treated with INS protein co-treated with Dexamethasone co-treated with 1-Methyl-3-isobutylxanthine co-treated with Rosiglitazone] results in increased susceptibility to bisphenol A] which results in decreased expression of UHMK1 mRNA (PMID 35504463)
- [[Biotin co-treated with Pantothenic Acid co-treated with INS protein co-treated with Dexamethasone co-treated with 1-Methyl-3-isobutylxanthine co-treated with Rosiglitazone] results in increased susceptibility to bisphenol A] which results in decreased expression of USF3 mRNA (PMID 35504463)
- [[Biotin co-treated with Pantothenic Acid co-treated with INS protein co-treated with Dexamethasone co-treated with 1-Methyl-3-isobutylxanthine co-treated with Rosiglitazone] results in increased susceptibility to bisphenol A] which results in decreased expression of USP37 mRNA (PMID 35504463)
- [[Biotin co-treated with Pantothenic Acid co-treated with INS protein co-treated with Dexamethasone co-treated with 1-Methyl-3-isobutylxanthine co-treated with Rosiglitazone] results in increased susceptibility to bisphenol A] which results in decreased expression of USP45 mRNA (PMID 35504463)
- [[Biotin co-treated with Pantothenic Acid co-treated with INS protein co-treated with Dexamethasone co-treated with 1-Methyl-3-isobutylxanthine co-treated with Rosiglitazone] results in increased susceptibility to bisphenol A] which results in decreased expression of UTRN mRNA (PMID 35504463)
- [[Biotin co-treated with Pantothenic Acid co-treated with INS protein co-treated with Dexamethasone co-treated with 1-Methyl-3-isobutylxanthine co-treated with Rosiglitazone] results in increased susceptibility to bisphenol A] which results in decreased expression of VAV3 mRNA (PMID 35504463)
- [[Biotin co-treated with Pantothenic Acid co-treated with INS protein co-treated with Dexamethasone co-treated with 1-Methyl-3-isobutylxanthine co-treated with Rosiglitazone] results in increased susceptibility to bisphenol A] which results in decreased expression of VEPH1 mRNA (PMID 35504463)
- [[Biotin co-treated with Pantothenic Acid co-treated with INS protein co-treated with Dexamethasone co-treated with 1-Methyl-3-isobutylxanthine co-treated with Rosiglitazone] results in increased susceptibility to bisphenol A] which results in decreased expression of VGLL4 mRNA (PMID 35504463)
- [[Biotin co-treated with Pantothenic Acid co-treated with INS protein co-treated with Dexamethasone co-treated with 1-Methyl-3-isobutylxanthine co-treated with Rosiglitazone] results in increased susceptibility to bisphenol A] which results in decreased expression of VLDLR mRNA (PMID 35504463)
- [[Biotin co-treated with Pantothenic Acid co-treated with INS protein co-treated with Dexamethasone co-treated with 1-Methyl-3-isobutylxanthine co-treated with Rosiglitazone] results in increased susceptibility to bisphenol A] which results in decreased expression of WDFY3 mRNA (PMID 35504463)
- [[Biotin co-treated with Pantothenic Acid co-treated with INS protein co-treated with Dexamethasone co-treated with 1-Methyl-3-isobutylxanthine co-treated with Rosiglitazone] results in increased susceptibility to bisphenol A] which results in decreased expression of WDR90 mRNA (PMID 35504463)
- [[Biotin co-treated with Pantothenic Acid co-treated with INS protein co-treated with Dexamethasone co-treated with 1-Methyl-3-isobutylxanthine co-treated with Rosiglitazone] results in increased susceptibility to bisphenol A] which results in decreased expression of WFS1 mRNA (PMID 35504463)
- [[Biotin co-treated with Pantothenic Acid co-treated with INS protein co-treated with Dexamethasone co-treated with 1-Methyl-3-isobutylxanthine co-treated with Rosiglitazone] results in increased susceptibility to bisphenol A] which results in decreased expression of WIPF2 mRNA (PMID 35504463)
- [[Biotin co-treated with Pantothenic Acid co-treated with INS protein co-treated with Dexamethasone co-treated with 1-Methyl-3-isobutylxanthine co-treated with Rosiglitazone] results in increased susceptibility to bisphenol A] which results in decreased expression of WSCD2 mRNA (PMID 35504463)
- [[Biotin co-treated with Pantothenic Acid co-treated with INS protein co-treated with Dexamethasone co-treated with 1-Methyl-3-isobutylxanthine co-treated with Rosiglitazone] results in increased susceptibility to bisphenol A] which results in decreased expression of WWC1 mRNA (PMID 35504463)
- [[Biotin co-treated with Pantothenic Acid co-treated with INS protein co-treated with Dexamethasone co-treated with 1-Methyl-3-isobutylxanthine co-treated with Rosiglitazone] results in increased susceptibility to bisphenol A] which results in decreased expression of WWC2 mRNA (PMID 35504463)
- [[Biotin co-treated with Pantothenic Acid co-treated with INS protein co-treated with Dexamethasone co-treated with 1-Methyl-3-isobutylxanthine co-treated with Rosiglitazone] results in increased susceptibility to bisphenol A] which results in decreased expression of XRN1 mRNA (PMID 35504463)
- [[Biotin co-treated with Pantothenic Acid co-treated with INS protein co-treated with Dexamethasone co-treated with 1-Methyl-3-isobutylxanthine co-treated with Rosiglitazone] results in increased susceptibility to bisphenol A] which results in decreased expression of YPEL2 mRNA (PMID 35504463)
- [[Biotin co-treated with Pantothenic Acid co-treated with INS protein co-treated with Dexamethasone co-treated with 1-Methyl-3-isobutylxanthine co-treated with Rosiglitazone] results in increased susceptibility to bisphenol A] which results in decreased expression of ZBED6 mRNA (PMID 35504463)
- [[Biotin co-treated with Pantothenic Acid co-treated with INS protein co-treated with Dexamethasone co-treated with 1-Methyl-3-isobutylxanthine co-treated with Rosiglitazone] results in increased susceptibility to bisphenol A] which results in decreased expression of ZBTB18 mRNA (PMID 35504463)
- [[Biotin co-treated with Pantothenic Acid co-treated with INS protein co-treated with Dexamethasone co-treated with 1-Methyl-3-isobutylxanthine co-treated with Rosiglitazone] results in increased susceptibility to bisphenol A] which results in decreased expression of ZBTB37 mRNA (PMID 35504463)
- [[Biotin co-treated with Pantothenic Acid co-treated with INS protein co-treated with Dexamethasone co-treated with 1-Methyl-3-isobutylxanthine co-treated with Rosiglitazone] results in increased susceptibility to bisphenol A] which results in decreased expression of ZBTB41 mRNA (PMID 35504463)
- [[Biotin co-treated with Pantothenic Acid co-treated with INS protein co-treated with Dexamethasone co-treated with 1-Methyl-3-isobutylxanthine co-treated with Rosiglitazone] results in increased susceptibility to bisphenol A] which results in decreased expression of ZBTB43 mRNA (PMID 35504463)
- [[Biotin co-treated with Pantothenic Acid co-treated with INS protein co-treated with Dexamethasone co-treated with 1-Methyl-3-isobutylxanthine co-treated with Rosiglitazone] results in increased susceptibility to bisphenol A] which results in decreased expression of ZDHHC23 mRNA (PMID 35504463)
- [[Biotin co-treated with Pantothenic Acid co-treated with INS protein co-treated with Dexamethasone co-treated with 1-Methyl-3-isobutylxanthine co-treated with Rosiglitazone] results in increased susceptibility to bisphenol A] which results in decreased expression of ZKSCAN1 mRNA (PMID 35504463)
- [[Biotin co-treated with Pantothenic Acid co-treated with INS protein co-treated with Dexamethasone co-treated with 1-Methyl-3-isobutylxanthine co-treated with Rosiglitazone] results in increased susceptibility to bisphenol A] which results in decreased expression of ZKSCAN8 mRNA (PMID 35504463)
- [[Biotin co-treated with Pantothenic Acid co-treated with INS protein co-treated with Dexamethasone co-treated with 1-Methyl-3-isobutylxanthine co-treated with Rosiglitazone] results in increased susceptibility to bisphenol A] which results in decreased expression of ZMYND10 mRNA (PMID 35504463)
- [[Biotin co-treated with Pantothenic Acid co-treated with INS protein co-treated with Dexamethasone co-treated with 1-Methyl-3-isobutylxanthine co-treated with Rosiglitazone] results in increased susceptibility to bisphenol A] which results in decreased expression of ZNF175 mRNA (PMID 35504463)
- [[Biotin co-treated with Pantothenic Acid co-treated with INS protein co-treated with Dexamethasone co-treated with 1-Methyl-3-isobutylxanthine co-treated with Rosiglitazone] results in increased susceptibility to bisphenol A] which results in decreased expression of ZNF395 mRNA (PMID 35504463)
- [[Biotin co-treated with Pantothenic Acid co-treated with INS protein co-treated with Dexamethasone co-treated with 1-Methyl-3-isobutylxanthine co-treated with Rosiglitazone] results in increased susceptibility to bisphenol A] which results in decreased expression of ZSCAN20 mRNA (PMID 35504463)
- [[Biotin co-treated with Pantothenic Acid co-treated with INS protein co-treated with Dexamethasone co-treated with 1-Methyl-3-isobutylxanthine co-treated with Rosiglitazone] results in increased susceptibility to bisphenol A] which results in increased expression of KCNMA1 mRNA (PMID 35504463)
- [[Biotin co-treated with Pantothenic Acid co-treated with INS protein co-treated with Dexamethasone co-treated with 1-Methyl-3-isobutylxanthine co-treated with Rosiglitazone] results in increased susceptibility to bisphenol A] which results in increased expression of KLB mRNA (PMID 35504463)
- [[Biotin co-treated with Pantothenic Acid co-treated with INS protein co-treated with Dexamethasone co-treated with 1-Methyl-3-isobutylxanthine co-treated with Rosiglitazone] results in increased susceptibility to bisphenol A] which results in increased expression of LPIN1 mRNA (PMID 35504463)
- [[Biotin co-treated with Pantothenic Acid co-treated with INS protein co-treated with Dexamethasone co-treated with 1-Methyl-3-isobutylxanthine co-treated with Rosiglitazone] results in increased susceptibility to bisphenol A] which results in increased expression of MST1R mRNA (PMID 35504463)
- [[Biotin co-treated with Pantothenic Acid co-treated with INS protein co-treated with Dexamethasone co-treated with 1-Methyl-3-isobutylxanthine co-treated with Rosiglitazone] results in increased susceptibility to bisphenol A] which results in increased expression of MTHFR mRNA (PMID 35504463)
- [[Biotin co-treated with Pantothenic Acid co-treated with INS protein co-treated with Dexamethasone co-treated with 1-Methyl-3-isobutylxanthine co-treated with Rosiglitazone] results in increased susceptibility to bisphenol A] which results in increased expression of PDE3B mRNA (PMID 35504463)
- [[Biotin co-treated with Pantothenic Acid co-treated with INS protein co-treated with Dexamethasone co-treated with 1-Methyl-3-isobutylxanthine co-treated with Rosiglitazone] results in increased susceptibility to bisphenol A] which results in increased expression of PDZD2 mRNA (PMID 35504463)
- [[Biotin co-treated with Pantothenic Acid co-treated with INS protein co-treated with Dexamethasone co-treated with 1-Methyl-3-isobutylxanthine co-treated with Rosiglitazone] results in increased susceptibility to bisphenol A] which results in increased expression of PPP1R1B mRNA (PMID 35504463)
- [[Biotin co-treated with Pantothenic Acid co-treated with INS protein co-treated with Dexamethasone co-treated with 1-Methyl-3-isobutylxanthine co-treated with Rosiglitazone] results in increased susceptibility to bisphenol A] which results in increased expression of PRG4 mRNA (PMID 35504463)
- [[Biotin co-treated with Pantothenic Acid co-treated with INS protein co-treated with Dexamethasone co-treated with 1-Methyl-3-isobutylxanthine co-treated with Rosiglitazone] results in increased susceptibility to bisphenol A] which results in increased expression of PTGFR mRNA (PMID 35504463)
- [[Biotin co-treated with Pantothenic Acid co-treated with INS protein co-treated with Dexamethasone co-treated with 1-Methyl-3-isobutylxanthine co-treated with Rosiglitazone] results in increased susceptibility to bisphenol A] which results in increased expression of RTL5 mRNA (PMID 35504463)
- [[Biotin co-treated with Pantothenic Acid co-treated with INS protein co-treated with Dexamethasone co-treated with 1-Methyl-3-isobutylxanthine co-treated with Rosiglitazone] results in increased susceptibility to bisphenol A] which results in increased expression of RXFP2 mRNA (PMID 35504463)
- [[Biotin co-treated with Pantothenic Acid co-treated with INS protein co-treated with Dexamethasone co-treated with 1-Methyl-3-isobutylxanthine co-treated with Rosiglitazone] results in increased susceptibility to bisphenol A] which results in increased expression of SCD mRNA (PMID 35504463)
- [[Biotin co-treated with Pantothenic Acid co-treated with INS protein co-treated with Dexamethasone co-treated with 1-Methyl-3-isobutylxanthine co-treated with Rosiglitazone] results in increased susceptibility to bisphenol A] which results in increased expression of SELENBP1 mRNA (PMID 35504463)
- [[Biotin co-treated with Pantothenic Acid co-treated with INS protein co-treated with Dexamethasone co-treated with 1-Methyl-3-isobutylxanthine co-treated with Rosiglitazone] results in increased susceptibility to bisphenol A] which results in increased expression of SFRP4 mRNA (PMID 35504463)
- [[Biotin co-treated with Pantothenic Acid co-treated with INS protein co-treated with Dexamethasone co-treated with 1-Methyl-3-isobutylxanthine co-treated with Rosiglitazone] results in increased susceptibility to bisphenol A] which results in increased expression of SLC2A4 mRNA (PMID 35504463)
- [[Biotin co-treated with Pantothenic Acid co-treated with INS protein co-treated with Dexamethasone co-treated with 1-Methyl-3-isobutylxanthine co-treated with Rosiglitazone] results in increased susceptibility to bisphenol A] which results in increased expression of SLC4A4 mRNA (PMID 35504463)
- [[Biotin co-treated with Pantothenic Acid co-treated with INS protein co-treated with Dexamethasone co-treated with 1-Methyl-3-isobutylxanthine co-treated with Rosiglitazone] results in increased susceptibility to bisphenol A] which results in increased expression of THRSP mRNA (PMID 35504463)
- [[Biotin co-treated with Pantothenic Acid co-treated with INS protein co-treated with Dexamethasone co-treated with 1-Methyl-3-isobutylxanthine co-treated with Rosiglitazone] results in increased susceptibility to bisphenol A] which results in increased expression of TPPP3 mRNA (PMID 35504463)
- [[Biotin co-treated with Pantothenic Acid co-treated with INS protein co-treated with Dexamethasone co-treated with 1-Methyl-3-isobutylxanthine co-treated with Rosiglitazone] results in increased susceptibility to bisphenol A] which results in increased expression of TTC36 mRNA (PMID 35504463)
- [[Biotin co-treated with Pantothenic Acid co-treated with INS protein co-treated with Dexamethasone co-treated with 1-Methyl-3-isobutylxanthine co-treated with Rosiglitazone] results in increased susceptibility to bisphenol A] which results in increased expression of TXLNB mRNA (PMID 35504463)
- 4-phenylbutyric acid inhibits the reaction [bisphenol A results in increased expression of MAP1LC3A mRNA] (PMID 37691111)
- Chloroquine inhibits the reaction [bisphenol A results in increased expression of MAP1LC3A mRNA] (PMID 36841186)
- Sirolimus promotes the reaction [bisphenol A results in increased expression of MAP1LC3A mRNA] (PMID 36841186)
- Tunicamycin promotes the reaction [bisphenol A results in increased expression of MAP1LC3A mRNA] (PMID 37691111)
- 4-phenylbutyric acid inhibits the reaction [bisphenol A results in increased lipidation of MAP1LC3B protein] (PMID 37691111)
- Tunicamycin promotes the reaction [bisphenol A results in increased lipidation of MAP1LC3B protein] (PMID 37691111)
- 4-phenylbutyric acid inhibits the reaction [bisphenol A results in increased expression of MYD88 mRNA] (PMID 37691111)
- Tunicamycin promotes the reaction [bisphenol A results in increased expression of MYD88 mRNA] (PMID 37691111)
- neohesperidin inhibits the reaction [bisphenol A affects the expression of MYF5 mRNA] (PMID 39083871)
- neohesperidin inhibits the reaction [bisphenol A results in decreased expression of MYF5 mRNA] (PMID 39083871)
- neohesperidin inhibits the reaction [bisphenol A results in decreased expression of MYH1 mRNA] (PMID 39083871)
- neohesperidin inhibits the reaction [bisphenol A results in decreased expression of MYH1 protein] (PMID 39083871)
- neohesperidin inhibits the reaction [bisphenol A results in decreased expression of MYOD1 protein] (PMID 39083871)
- neohesperidin inhibits the reaction [bisphenol A results in decreased expression of MYOG protein] (PMID 39083871)
- 4-phenylbutyric acid inhibits the reaction [bisphenol A results in decreased expression of NQO1 mRNA] (PMID 37691111)
- Chloroquine promotes the reaction [bisphenol A results in decreased expression of NQO1 mRNA] (PMID 36841186)
- Sirolimus inhibits the reaction [bisphenol A results in decreased expression of NQO1 mRNA] (PMID 36841186)
- Tunicamycin promotes the reaction [bisphenol A results in decreased expression of NQO1 mRNA] (PMID 37691111)
- 4-phenylbutyric acid inhibits the reaction [bisphenol A results in decreased expression of OCLN mRNA] (PMID 37691111)
- 4-phenylbutyric acid inhibits the reaction [bisphenol A results in decreased expression of OCLN protein] (PMID 37691111)
- Tunicamycin promotes the reaction [bisphenol A results in decreased expression of OCLN mRNA] (PMID 37691111)
- Tunicamycin promotes the reaction [bisphenol A results in decreased expression of OCLN protein] (PMID 37691111)
- 4-phenylbutyric acid inhibits the reaction [bisphenol A results in increased expression of PINK1 protein] (PMID 37691111)
- Chloroquine inhibits the reaction [bisphenol A results in increased expression of PINK1 protein] (PMID 36841186)
- Sirolimus promotes the reaction [bisphenol A results in increased expression of PINK1 protein] (PMID 36841186)
- Tunicamycin promotes the reaction [bisphenol A results in increased expression of PINK1 protein] (PMID 37691111)
- 4-phenylbutyric acid inhibits the reaction [bisphenol A results in increased expression of PRKN protein] (PMID 37691111)
- Chloroquine inhibits the reaction [bisphenol A results in increased expression of PRKN protein] (PMID 36841186)
- Sirolimus promotes the reaction [bisphenol A results in increased expression of PRKN protein] (PMID 36841186)
- Tunicamycin promotes the reaction [bisphenol A results in increased expression of PRKN protein] (PMID 37691111)
- bisphenol A affects the reaction [Am 580 affects the expression of REC8 mRNA] (PMID 35667523)
- 4-phenylbutyric acid inhibits the reaction [bisphenol A results in increased expression of and results in increased phosphorylation of RELA protein] (PMID 37691111)
- bisphenol A results in increased expression of and results in increased phosphorylation of RELA protein (PMID 37691111)
- Tunicamycin promotes the reaction [bisphenol A results in increased expression of and results in increased phosphorylation of RELA protein] (PMID 37691111)
- bisphenol A affects the expression of and affects the phosphorylation of RHOA protein (PMID 39083871)
- neohesperidin inhibits the reaction [bisphenol A affects the expression of and affects the phosphorylation of RHOA protein] (PMID 39083871)
- 4-phenylbutyric acid inhibits the reaction [bisphenol A results in decreased expression of SOD2 mRNA] (PMID 37691111)
- 4-phenylbutyric acid inhibits the reaction [bisphenol A results in decreased expression of SOD2 protein] (PMID 37691111)
- Chloroquine promotes the reaction [bisphenol A results in decreased expression of SOD2 mRNA] (PMID 36841186)
- Chloroquine promotes the reaction [bisphenol A results in decreased expression of SOD2 protein] (PMID 36841186)
- Sirolimus inhibits the reaction [bisphenol A results in decreased expression of SOD2 mRNA] (PMID 36841186)
- Sirolimus inhibits the reaction [bisphenol A results in decreased expression of SOD2 protein] (PMID 36841186)
- Tunicamycin promotes the reaction [bisphenol A results in decreased expression of SOD2 mRNA] (PMID 37691111)
- Tunicamycin promotes the reaction [bisphenol A results in decreased expression of SOD2 protein] (PMID 37691111)
- bisphenol A inhibits the reaction [Am 580 results in increased expression of SPO11 mRNA] (PMID 35667523)
- bisphenol A inhibits the reaction [Am 580 results in increased expression of STRA8 mRNA] (PMID 35667523)
- bisphenol A inhibits the reaction [Am 580 results in increased expression of SYCP1 mRNA] (PMID 35667523)
- 4-phenylbutyric acid inhibits the reaction [bisphenol A results in decreased expression of TJP1 mRNA] (PMID 37691111)
- 4-phenylbutyric acid inhibits the reaction [bisphenol A results in decreased expression of TJP1 protein] (PMID 37691111)
- Tunicamycin promotes the reaction [bisphenol A results in decreased expression of TJP1 mRNA] (PMID 37691111)
- Tunicamycin promotes the reaction [bisphenol A results in decreased expression of TJP1 protein] (PMID 37691111)
- 4-phenylbutyric acid inhibits the reaction [bisphenol A results in increased expression of TLR4 mRNA] (PMID 37691111)
- 4-phenylbutyric acid inhibits the reaction [bisphenol A results in increased expression of TLR4 protein] (PMID 37691111)
- Tunicamycin promotes the reaction [bisphenol A results in increased expression of TLR4 mRNA] (PMID 37691111)
- Tunicamycin promotes the reaction [bisphenol A results in increased expression of TLR4 protein] (PMID 37691111)
- 4-phenylbutyric acid inhibits the reaction [bisphenol A results in increased expression of TNF mRNA] (PMID 37691111)
- 4-phenylbutyric acid inhibits the reaction [bisphenol A results in increased expression of TNF protein] (PMID 37691111)
- Tunicamycin promotes the reaction [bisphenol A results in increased expression of TNF mRNA] (PMID 37691111)
- Tunicamycin promotes the reaction [bisphenol A results in increased expression of TNF protein] (PMID 37691111)
- 4-phenylbutyric acid inhibits the reaction [bisphenol A results in increased expression of TNFSF11 mRNA] (PMID 37691111)
- Tunicamycin promotes the reaction [bisphenol A results in increased expression of TNFSF11 mRNA] (PMID 37691111)
- 4-phenylbutyric acid inhibits the reaction [bisphenol A results in increased expression of TP53 mRNA] (PMID 37691111)
- Chloroquine promotes the reaction [bisphenol A results in increased expression of TP53 mRNA] (PMID 36841186)
- Sirolimus inhibits the reaction [bisphenol A results in increased expression of TP53 mRNA] (PMID 36841186)
- Tunicamycin promotes the reaction [bisphenol A results in increased expression of TP53 mRNA] (PMID 37691111)
- 4-phenylbutyric acid inhibits the reaction [bisphenol A results in increased expression of ULK1 mRNA] (PMID 37691111)
- Chloroquine inhibits the reaction [bisphenol A results in increased expression of ULK1 mRNA] (PMID 36841186)
- Sirolimus promotes the reaction [bisphenol A results in increased expression of ULK1 mRNA] (PMID 36841186)
- Tunicamycin promotes the reaction [bisphenol A results in increased expression of ULK1 mRNA] (PMID 37691111)

Effects on cell and tissue processes:
- bisphenol A results in increased agmatine biosynthetic process, in Trophoblasts, Cell Line (PMID 29635046)
- [bisphenol A results in increased agmatine biosynthetic process] which results in increased abundance of Agmatine, in Trophoblasts, Cell Line (PMID 29635046)
- bisphenol A results in increased apoptotic process, in Placenta (PMID 36841186)
- bisphenol A results in increased apoptotic process, in Trophoblasts, Cells, Cultured (PMID 36841186)
- Chloroquine promotes the reaction [bisphenol A results in increased apoptotic process], in Trophoblasts, Cells, Cultured (PMID 36841186)
- Sirolimus inhibits the reaction [bisphenol A results in increased apoptotic process], in Trophoblasts, Cells, Cultured (PMID 36841186)
- 4-phenylbutyric acid inhibits the reaction [[bisphenol A affects ATP metabolic process] which results in decreased abundance of Adenosine Triphosphate], in Trophoblasts, Cells, Cultured, Mitochondria (PMID 37691111)
- bisphenol A affects ATP metabolic process, in Placenta, Mitochondria (PMID 36841186, 37691111)
- bisphenol A affects ATP metabolic process, in Trophoblasts, Cells, Cultured, Mitochondria (PMID 36841186, 37691111)
- [bisphenol A affects ATP metabolic process] which results in decreased abundance of Adenosine Triphosphate, in Placenta, Mitochondria (PMID 36841186, 37691111)
- [bisphenol A affects ATP metabolic process] which results in decreased abundance of Adenosine Triphosphate, in Trophoblasts, Cells, Cultured, Mitochondria (PMID 36841186, 37691111)
